Polo-like kinase mediated events
Signed pathway graph from Reactome. Organism: Homo sapiens.

- PLK1 activates or gives rise to (+) WEE1; CDC25C; PKMYT1

Genes (4): CDC25C, PKMYT1, PLK1, WEE1